MNXR133651: L-xylulose reductase

Reaction: H(+) (MNXM1) + pentane-2,3-dione (MNXM73203) + NADPH (MNXM738702) = NADP(+) (MNXM5) + 3-Hydroxy-2-pentanone (MNXM99655)
Mass and charge balanced.
Compounds:
- H(+) (MNXM1; mnx:PROTON), H, charge 1, SMILES [H+]
- pentane-2,3-dione (MNXM73203; chebi:52774), C5H8O2, charge 0, SMILES CCC(=O)C(C)=O
- NADPH (MNXM738702; chebi:57783), C21H26N7O17P3, charge -4, SMILES NC(=O)C1=CN([C@@H]2O[C@H](COP(=O)([O-])OP(=O)([O-])OC[C@H]3O[C@@H](N4C=NC5=C4N=CN=C5N)[C@H](OP(=O)([O-])[O-])[C@@H]3O)[C@@H](O)[C@H]2O)C=CC1
- NADP(+) (MNXM5; chebi:58349), C21H25N7O17P3, charge -3, SMILES NC(=O)C1=CC=C[N+]([C@@H]2O[C@H](COP(=O)([O-])OP(=O)([O-])OC[C@H]3O[C@@H](N4C=NC5=C4N=CN=C5N)[C@H](OP(=O)([O-])[O-])[C@@H]3O)[C@@H](O)[C@H]2O)=C1
- 3-Hydroxy-2-pentanone (MNXM99655; chebi:173350), C5H10O2, charge 0, SMILES CCC(O)C(C)=O
EC numbers: 1.1.1; 1.1.1.10 (L-xylulose reductase); 1.1.1.50 (3alpha-hydroxysteroid 3-dehydrogenase (Si-specific))

The same reaction in each source database:
- MetaCyc RXN-22702: 3-hydroxypentan-2-one + NADP+ <= 2,3-pentane-dione + NADPH + H+
- SABIO-RK 8047: H+ + NADPH + 2,3-Pentanedione = NADP+ + 3-Hydroxypentan-2-one
